Glycan: (Gal)2 (GlcNAc)2 (Neu5Ac)1 (S)3
KEGG glycan G04851

## Properties
* Mass: 1280.1
* Composition: (Gal)2 (GlcNAc)2 (Neu5Ac)1 (S)3

## Cross-references
* CCSD
* :
* 30952
* 37439
* 42725
* GlyTouCan:
* G30100JM
* JCGGDB:
* JCGG-STR011251
